Curated chemical-gene interactions, Comparative Toxicogenomics Database (part 2 of 8)
Organism: Rattus norvegicus

- [bisphenol A co-treated with the compound co-treated with bisphenol S] results in decreased expression of CARMIL3 mRNA (PMID 36041667)
- [bisphenol A co-treated with the compound co-treated with bisphenol S] results in decreased expression of CBX3 mRNA (PMID 36041667)
- [bisphenol A co-treated with the compound co-treated with bisphenol S] results in decreased expression of CBX6 mRNA (PMID 36041667)
- [bisphenol A co-treated with the compound co-treated with bisphenol S] results in decreased expression of CBX7 mRNA (PMID 36041667)
- [bisphenol A co-treated with the compound co-treated with bisphenol S] results in increased expression of CCDC124 mRNA (PMID 36041667)
- [bisphenol A co-treated with the compound co-treated with bisphenol S] results in decreased expression of CCDC152 mRNA (PMID 36041667)
- [bisphenol A co-treated with the compound co-treated with bisphenol S] results in decreased expression of CCDC153 mRNA (PMID 36041667)
- [bisphenol A co-treated with the compound co-treated with bisphenol S] results in increased expression of CCDC18 mRNA (PMID 36041667)
- [bisphenol A co-treated with the compound co-treated with bisphenol S] results in increased expression of CCDC34 mRNA (PMID 36041667)
- [bisphenol A co-treated with the compound co-treated with bisphenol S] results in increased expression of CCDC57 mRNA (PMID 36041667)
- [bisphenol A co-treated with the compound co-treated with bisphenol S] results in increased expression of CCDC92 mRNA (PMID 36041667)
- [bisphenol A co-treated with the compound co-treated with bisphenol S] results in decreased expression of CCL24 mRNA (PMID 36041667)
- [bisphenol A co-treated with the compound co-treated with bisphenol S] results in decreased expression of CCM2 mRNA (PMID 36041667)
- [bisphenol A co-treated with the compound co-treated with bisphenol S] results in decreased expression of CCND3 mRNA (PMID 36041667)
- [bisphenol A co-treated with the compound co-treated with bisphenol S] results in increased expression of CCNY mRNA (PMID 36041667)
- [bisphenol A co-treated with the compound co-treated with bisphenol S] results in decreased expression of CCR9 mRNA (PMID 36041667)
- [bisphenol A co-treated with the compound co-treated with bisphenol S] results in increased expression of CCS mRNA (PMID 36041667)
- [bisphenol A co-treated with the compound co-treated with bisphenol S] results in increased expression of CCT3 mRNA (PMID 36041667)
- [bisphenol A co-treated with the compound co-treated with bisphenol S] results in decreased expression of CD14 mRNA (PMID 36041667)
- [bisphenol A co-treated with the compound co-treated with bisphenol S] results in decreased expression of CD247 mRNA (PMID 36041667)
- [bisphenol A co-treated with the compound co-treated with bisphenol S] results in decreased expression of CD38 mRNA (PMID 36041667)
- [bisphenol A co-treated with the compound co-treated with bisphenol S] results in increased expression of CD47 mRNA (PMID 36041667)
- [bisphenol A co-treated with the compound co-treated with bisphenol S] results in increased expression of CD81 mRNA (PMID 36041667)
- [bisphenol A co-treated with the compound co-treated with bisphenol S] results in increased expression of CD86 mRNA (PMID 36041667)
- [bisphenol A co-treated with the compound co-treated with bisphenol S] results in decreased expression of CDC14B mRNA (PMID 36041667)
- [bisphenol A co-treated with the compound co-treated with bisphenol S] results in decreased expression of CDC23 mRNA (PMID 36041667)
- [bisphenol A co-treated with the compound co-treated with bisphenol S] results in decreased expression of CDC34 mRNA (PMID 36041667)
- [bisphenol A co-treated with the compound co-treated with bisphenol S] results in decreased expression of CDC37 mRNA (PMID 36041667)
- [bisphenol A co-treated with the compound co-treated with bisphenol S] results in increased expression of CDC42 mRNA (PMID 36041667)
- [bisphenol A co-treated with the compound co-treated with bisphenol S] results in decreased expression of CDC42BPB mRNA (PMID 36041667)
- [bisphenol A co-treated with the compound co-treated with bisphenol S] results in increased expression of CDC42EP4 mRNA (PMID 36041667)
- [bisphenol A co-treated with the compound co-treated with bisphenol S] results in decreased expression of CDH18 mRNA (PMID 36041667)
- [bisphenol A co-treated with the compound co-treated with bisphenol S] results in decreased expression of CDH9 mRNA (PMID 36041667)
- [bisphenol A co-treated with the compound co-treated with bisphenol S] results in decreased expression of CDK11B mRNA (PMID 36041667)
- [bisphenol A co-treated with the compound co-treated with bisphenol S] results in increased expression of CDK4 mRNA (PMID 36041667)
- [bisphenol A co-treated with the compound co-treated with bisphenol S] results in decreased expression of CDK5 mRNA (PMID 36041667)
- [bisphenol A co-treated with the compound co-treated with bisphenol S] results in increased expression of CDK5RAP1 mRNA (PMID 36041667)
- [bisphenol A co-treated with the compound co-treated with bisphenol S] results in decreased expression of CDKL1 mRNA (PMID 36041667)
- [bisphenol A co-treated with the compound co-treated with bisphenol S] results in increased expression of CDKN1A mRNA (PMID 36041667)
- [bisphenol A co-treated with the compound co-treated with bisphenol S] results in increased expression of CDKN1B mRNA (PMID 36041667)
- [bisphenol A co-treated with the compound co-treated with bisphenol S] results in decreased expression of CDR2L mRNA (PMID 36041667)
- [bisphenol A co-treated with the compound co-treated with bisphenol S] results in decreased expression of CDV3 mRNA (PMID 36041667)
- [bisphenol A co-treated with the compound co-treated with bisphenol S] results in increased expression of CENATAC mRNA (PMID 36041667)
- [bisphenol A co-treated with the compound co-treated with bisphenol S] results in increased expression of CENPV mRNA (PMID 36041667)
- [bisphenol A co-treated with the compound co-treated with bisphenol S] results in decreased expression of CEP131 mRNA (PMID 36041667)
- [bisphenol A co-treated with the compound co-treated with bisphenol S] results in decreased expression of CERS3 mRNA (PMID 36041667)
- [bisphenol A co-treated with the compound co-treated with bisphenol S] results in decreased expression of CERS4 mRNA (PMID 36041667)
- [bisphenol A co-treated with the compound co-treated with bisphenol S] results in decreased expression of CERS5 mRNA (PMID 36041667)
- [bisphenol A co-treated with the compound co-treated with bisphenol S] results in decreased expression of CERT1 mRNA (PMID 36041667)
- [bisphenol A co-treated with the compound co-treated with bisphenol S] results in decreased expression of CFAP276 mRNA (PMID 36041667)
- [bisphenol A co-treated with the compound co-treated with bisphenol S] results in decreased expression of CFAP36 mRNA (PMID 36041667)
- [bisphenol A co-treated with the compound co-treated with bisphenol S] results in decreased expression of CFAP418 mRNA (PMID 36041667)
- [bisphenol A co-treated with the compound co-treated with bisphenol S] results in increased expression of CFAP91 mRNA (PMID 36041667)
- [bisphenol A co-treated with the compound co-treated with bisphenol S] results in increased expression of CFL1 mRNA (PMID 36041667)
- [bisphenol A co-treated with the compound co-treated with bisphenol S] results in decreased expression of CFLAR mRNA (PMID 36041667)
- [bisphenol A co-treated with the compound co-treated with bisphenol S] results in increased expression of CHADL mRNA (PMID 36041667)
- [bisphenol A co-treated with the compound co-treated with bisphenol S] results in decreased expression of CHD4 mRNA (PMID 36041667)
- [bisphenol A co-treated with the compound co-treated with bisphenol S] results in decreased expression of CHD5 mRNA (PMID 36041667)
- [bisphenol A co-treated with the compound co-treated with bisphenol S] results in increased expression of CHEK2 mRNA (PMID 36041667)
- [bisphenol A co-treated with the compound co-treated with bisphenol S] results in increased expression of CHL1 mRNA (PMID 36041667)
- [bisphenol A co-treated with the compound co-treated with bisphenol S] results in decreased expression of CHMP1A mRNA (PMID 36041667)
- [bisphenol A co-treated with the compound co-treated with bisphenol S] results in increased expression of CHMP2A mRNA (PMID 36041667)
- [bisphenol A co-treated with the compound co-treated with bisphenol S] results in decreased expression of CHMP3 mRNA (PMID 36041667)
- [bisphenol A co-treated with the compound co-treated with bisphenol S] results in decreased expression of CHMP4B mRNA (PMID 36041667)
- [bisphenol A co-treated with the compound co-treated with bisphenol S] results in decreased expression of CHMP4BL1 mRNA (PMID 36041667)
- [bisphenol A co-treated with the compound co-treated with bisphenol S] results in increased expression of CHN1 mRNA (PMID 36041667)
- [bisphenol A co-treated with the compound co-treated with bisphenol S] results in decreased expression of CHRDL2 mRNA (PMID 36041667)
- [bisphenol A co-treated with the compound co-treated with bisphenol S] results in decreased expression of CHRNA7 mRNA (PMID 36041667)
- [bisphenol A co-treated with the compound co-treated with bisphenol S] results in increased expression of CHST1 mRNA (PMID 36041667)
- [bisphenol A co-treated with the compound co-treated with bisphenol S] results in increased expression of CHST12 mRNA (PMID 36041667)
- [bisphenol A co-treated with the compound co-treated with bisphenol S] results in decreased expression of CIDEB mRNA (PMID 36041667)
- [bisphenol A co-treated with the compound co-treated with bisphenol S] results in decreased expression of CIMIP2A mRNA (PMID 36041667)
- [bisphenol A co-treated with the compound co-treated with bisphenol S] results in increased expression of CKB mRNA (PMID 36041667)
- [bisphenol A co-treated with the compound co-treated with bisphenol S] results in increased expression of CKMT1 mRNA (PMID 36041667)
- [bisphenol A co-treated with the compound co-treated with bisphenol S] results in decreased expression of CLASRP mRNA (PMID 36041667)
- [bisphenol A co-treated with the compound co-treated with bisphenol S] results in decreased expression of CLDN15 mRNA (PMID 36041667)
- [bisphenol A co-treated with the compound co-treated with bisphenol S] results in decreased expression of CLEC2G mRNA (PMID 36041667)
- [bisphenol A co-treated with the compound co-treated with bisphenol S] results in decreased expression of CLEC4A1 mRNA (PMID 36041667)
- [bisphenol A co-treated with the compound co-treated with bisphenol S] results in decreased expression of CLEC5A mRNA (PMID 36041667)
- [bisphenol A co-treated with the compound co-treated with bisphenol S] results in increased expression of CLPP mRNA (PMID 36041667)
- [bisphenol A co-treated with the compound co-treated with bisphenol S] results in decreased expression of CLPTM1 mRNA (PMID 36041667)
- [bisphenol A co-treated with the compound co-treated with bisphenol S] results in decreased expression of CLSTN3 mRNA (PMID 36041667)
- [bisphenol A co-treated with the compound co-treated with bisphenol S] results in decreased expression of CLTA mRNA (PMID 36041667)
- [bisphenol A co-treated with the compound co-treated with bisphenol S] results in decreased expression of CLTC mRNA (PMID 36041667)
- [bisphenol A co-treated with the compound co-treated with bisphenol S] results in increased expression of CLU mRNA (PMID 36041667)
- [bisphenol A co-treated with the compound co-treated with bisphenol S] results in decreased expression of CMIP mRNA (PMID 36041667)
- [bisphenol A co-treated with the compound co-treated with bisphenol S] results in decreased expression of CNOT6 mRNA (PMID 36041667)
- [bisphenol A co-treated with the compound co-treated with bisphenol S] results in increased expression of CNP mRNA (PMID 36041667)
- [bisphenol A co-treated with the compound co-treated with bisphenol S] results in increased expression of CNPPD1 mRNA (PMID 36041667)
- [bisphenol A co-treated with the compound co-treated with bisphenol S] results in increased expression of CNPY2 mRNA (PMID 36041667)
- [bisphenol A co-treated with the compound co-treated with bisphenol S] results in decreased expression of COA8 mRNA (PMID 36041667)
- [bisphenol A co-treated with the compound co-treated with bisphenol S] results in increased expression of COG1 mRNA (PMID 36041667)
- [bisphenol A co-treated with the compound co-treated with bisphenol S] results in increased expression of COG4 mRNA (PMID 36041667)
- [bisphenol A co-treated with the compound co-treated with bisphenol S] results in decreased expression of COG8 mRNA (PMID 36041667)
- [bisphenol A co-treated with the compound co-treated with bisphenol S] results in increased expression of COPG1 mRNA (PMID 36041667)
- [bisphenol A co-treated with the compound co-treated with bisphenol S] results in increased expression of COPRS mRNA (PMID 36041667)
- [bisphenol A co-treated with the compound co-treated with bisphenol S] results in increased expression of COPZ1 mRNA (PMID 36041667)
- [bisphenol A co-treated with the compound co-treated with bisphenol S] results in increased expression of COQ6 mRNA (PMID 36041667)
- [bisphenol A co-treated with the compound co-treated with bisphenol S] results in increased expression of CORO1B mRNA (PMID 36041667)
- [bisphenol A co-treated with the compound co-treated with bisphenol S] results in increased expression of CORO6 mRNA (PMID 36041667)
- [bisphenol A co-treated with the compound co-treated with bisphenol S] results in increased expression of COX1 mRNA (PMID 36041667)
- [bisphenol A co-treated with the compound co-treated with bisphenol S] results in decreased expression of COX18 mRNA (PMID 36041667)
- [bisphenol A co-treated with the compound co-treated with bisphenol S] results in increased expression of COX2 mRNA (PMID 36041667)
- [bisphenol A co-treated with the compound co-treated with bisphenol S] results in increased expression of COX5B mRNA (PMID 36041667)
- [bisphenol A co-treated with the compound co-treated with bisphenol S] results in decreased expression of COX6B1 mRNA (PMID 36041667)
- [bisphenol A co-treated with the compound co-treated with bisphenol S] results in increased expression of COX7A2L mRNA (PMID 36041667)
- [bisphenol A co-treated with the compound co-treated with bisphenol S] results in increased expression of CPG1 mRNA (PMID 36041667)
- [bisphenol A co-treated with the compound co-treated with bisphenol S] results in increased expression of CPLX2 mRNA (PMID 36041667)
- [bisphenol A co-treated with the compound co-treated with bisphenol S] results in decreased expression of CPLX3 mRNA (PMID 36041667)
- [bisphenol A co-treated with the compound co-treated with bisphenol S] results in increased expression of CPT1C mRNA (PMID 36041667)
- [bisphenol A co-treated with the compound co-treated with bisphenol S] results in decreased expression of CRELD1 mRNA (PMID 36041667)
- [bisphenol A co-treated with the compound co-treated with bisphenol S] results in decreased expression of CRLF2 mRNA (PMID 36041667)
- [bisphenol A co-treated with the compound co-treated with bisphenol S] results in increased expression of CRNKL1 mRNA (PMID 36041667)
- [bisphenol A co-treated with the compound co-treated with bisphenol S] results in increased expression of CRP mRNA (PMID 36041667)
- [bisphenol A co-treated with the compound co-treated with bisphenol S] results in decreased expression of CRTC3 mRNA (PMID 36041667)
- [bisphenol A co-treated with the compound co-treated with bisphenol S] results in increased expression of CRY2 mRNA (PMID 36041667)
- [bisphenol A co-treated with the compound co-treated with bisphenol S] results in increased expression of CRYM mRNA (PMID 36041667)
- [bisphenol A co-treated with the compound co-treated with bisphenol S] results in decreased expression of CRYZL1 mRNA (PMID 36041667)
- [bisphenol A co-treated with the compound co-treated with bisphenol S] results in decreased expression of CSDE1 mRNA (PMID 36041667)
- [bisphenol A co-treated with the compound co-treated with bisphenol S] results in increased expression of CSNK1G1 mRNA (PMID 36041667)
- [bisphenol A co-treated with the compound co-treated with bisphenol S] results in decreased expression of CSNK1G2 mRNA (PMID 36041667)
- [bisphenol A co-treated with the compound co-treated with bisphenol S] results in decreased expression of CSNK1G3 mRNA (PMID 36041667)
- [bisphenol A co-treated with the compound co-treated with bisphenol S] results in decreased expression of CSNK2A2 mRNA (PMID 36041667)
- [bisphenol A co-treated with the compound co-treated with bisphenol S] results in decreased expression of CSRP1 mRNA (PMID 36041667)
- [bisphenol A co-treated with the compound co-treated with bisphenol S] results in decreased expression of CTDP1 mRNA (PMID 36041667)
- [bisphenol A co-treated with the compound co-treated with bisphenol S] results in decreased expression of CTDSPL2 mRNA (PMID 36041667)
- [bisphenol A co-treated with the compound co-treated with bisphenol S] results in increased expression of CTNNA1 mRNA (PMID 36041667)
- [bisphenol A co-treated with the compound co-treated with bisphenol S] results in increased expression of CTSA mRNA (PMID 36041667)
- [bisphenol A co-treated with the compound co-treated with bisphenol S] results in decreased expression of CTSD mRNA (PMID 36041667)
- [bisphenol A co-treated with the compound co-treated with bisphenol S] results in increased expression of CTSL mRNA (PMID 36041667)
- [bisphenol A co-treated with the compound co-treated with bisphenol S] results in increased expression of CTSS mRNA (PMID 36041667)
- [bisphenol A co-treated with the compound co-treated with bisphenol S] results in increased expression of CTSZ mRNA (PMID 36041667)
- [bisphenol A co-treated with the compound co-treated with bisphenol S] results in increased expression of CUL4A mRNA (PMID 36041667)
- [bisphenol A co-treated with the compound co-treated with bisphenol S] results in decreased expression of CUL9 mRNA (PMID 36041667)
- [bisphenol A co-treated with the compound co-treated with bisphenol S] results in increased expression of CUTA mRNA (PMID 36041667)
- [bisphenol A co-treated with the compound co-treated with bisphenol S] results in decreased expression of CWF19L1 mRNA (PMID 36041667)
- [bisphenol A co-treated with the compound co-treated with bisphenol S] results in decreased expression of CXXC5 mRNA (PMID 36041667)
- [bisphenol A co-treated with the compound co-treated with bisphenol S] results in increased expression of CYC1 mRNA (PMID 36041667)
- [bisphenol A co-treated with the compound co-treated with bisphenol S] results in increased expression of CYGB mRNA (PMID 36041667)
- [bisphenol A co-treated with the compound co-treated with bisphenol S] results in decreased expression of CYLD mRNA (PMID 36041667)
- [bisphenol A co-treated with the compound co-treated with bisphenol S] results in decreased expression of CYP26B1 mRNA (PMID 36041667)
- [bisphenol A co-treated with the compound co-treated with bisphenol S] results in decreased expression of CYP4A8 mRNA (PMID 36041667)
- [bisphenol A co-treated with the compound co-treated with bisphenol S] results in decreased expression of CYP4F6 mRNA (PMID 36041667)
- [bisphenol A co-treated with the compound co-treated with bisphenol S] results in decreased expression of CYTB mRNA (PMID 36041667)
- [bisphenol A co-treated with the compound co-treated with bisphenol S] results in increased expression of DALRD3 mRNA (PMID 36041667)
- [bisphenol A co-treated with the compound co-treated with bisphenol S] results in decreased expression of DAPK3 mRNA (PMID 36041667)
- [bisphenol A co-treated with the compound co-treated with bisphenol S] results in decreased expression of DAXX mRNA (PMID 36041667)
- [bisphenol A co-treated with the compound co-treated with bisphenol S] results in increased expression of DBNDD2 mRNA (PMID 36041667)
- [bisphenol A co-treated with the compound co-treated with bisphenol S] results in increased expression of DBP mRNA (PMID 36041667)
- [bisphenol A co-treated with the compound co-treated with bisphenol S] results in increased expression of DCAF12 mRNA (PMID 36041667)
- [bisphenol A co-treated with the compound co-treated with bisphenol S] results in increased expression of DCLK2 mRNA (PMID 36041667)
- [bisphenol A co-treated with the compound co-treated with bisphenol S] results in decreased expression of DCPS mRNA (PMID 36041667)
- [bisphenol A co-treated with the compound co-treated with bisphenol S] results in increased expression of DCTN6 mRNA (PMID 36041667)
- [bisphenol A co-treated with the compound co-treated with bisphenol S] results in decreased expression of DCUN1D1 mRNA (PMID 36041667)
- [bisphenol A co-treated with the compound co-treated with bisphenol S] results in decreased expression of DDA1 mRNA (PMID 36041667)
- [bisphenol A co-treated with the compound co-treated with bisphenol S] results in increased expression of DDAH1 mRNA (PMID 36041667)
- [bisphenol A co-treated with the compound co-treated with bisphenol S] results in decreased expression of DDB1 mRNA (PMID 36041667)
- [bisphenol A co-treated with the compound co-treated with bisphenol S] results in increased expression of DDIT3 mRNA (PMID 36041667)
- [bisphenol A co-treated with the compound co-treated with bisphenol S] results in decreased expression of DDIT4 mRNA (PMID 36041667)
- [bisphenol A co-treated with the compound co-treated with bisphenol S] results in decreased expression of DDR2 mRNA (PMID 36041667)
- [bisphenol A co-treated with the compound co-treated with bisphenol S] results in increased expression of DDX39A mRNA (PMID 36041667)
- [bisphenol A co-treated with the compound co-treated with bisphenol S] results in increased expression of DDX3X mRNA (PMID 36041667)
- [bisphenol A co-treated with the compound co-treated with bisphenol S] results in increased expression of DEF8 mRNA (PMID 36041667)
- [bisphenol A co-treated with the compound co-treated with bisphenol S] results in decreased expression of DENND3 mRNA (PMID 36041667)
- [bisphenol A co-treated with the compound co-treated with bisphenol S] results in increased expression of DENND6B mRNA (PMID 36041667)
- [bisphenol A co-treated with the compound co-treated with bisphenol S] results in decreased expression of DERPC mRNA (PMID 36041667)
- [bisphenol A co-treated with the compound co-treated with bisphenol S] results in increased expression of DGAT2 mRNA (PMID 36041667)
- [bisphenol A co-treated with the compound co-treated with bisphenol S] results in increased expression of DGCR6 mRNA (PMID 36041667)
- [bisphenol A co-treated with the compound co-treated with bisphenol S] results in increased expression of DGKB mRNA (PMID 36041667)
- [bisphenol A co-treated with the compound co-treated with bisphenol S] results in decreased expression of DHH mRNA (PMID 36041667)
- [bisphenol A co-treated with the compound co-treated with bisphenol S] results in increased expression of DHPS mRNA (PMID 36041667)
- [bisphenol A co-treated with the compound co-treated with bisphenol S] results in decreased expression of DHRSX mRNA (PMID 36041667)
- [bisphenol A co-treated with the compound co-treated with bisphenol S] results in increased expression of DIABLO mRNA (PMID 36041667)
- [bisphenol A co-treated with the compound co-treated with bisphenol S] results in decreased expression of DKC1 mRNA (PMID 36041667)
- [bisphenol A co-treated with the compound co-treated with bisphenol S] results in decreased expression of DLG4 mRNA (PMID 36041667)
- [bisphenol A co-treated with the compound co-treated with bisphenol S] results in decreased expression of DLGAP3 mRNA (PMID 36041667)
- [bisphenol A co-treated with the compound co-treated with bisphenol S] results in decreased expression of DLX3 mRNA (PMID 36041667)
- [bisphenol A co-treated with the compound co-treated with bisphenol S] results in decreased expression of DLX4 mRNA (PMID 36041667)
- [bisphenol A co-treated with the compound co-treated with bisphenol S] results in decreased expression of DMAC1 mRNA (PMID 36041667)
- [bisphenol A co-treated with the compound co-treated with bisphenol S] results in increased expression of DNAAF9 mRNA (PMID 36041667)
- [bisphenol A co-treated with the compound co-treated with bisphenol S] results in decreased expression of DNAJB13 mRNA (PMID 36041667)
- [bisphenol A co-treated with the compound co-treated with bisphenol S] results in decreased expression of DNAJB5 mRNA (PMID 36041667)
- [bisphenol A co-treated with the compound co-treated with bisphenol S] results in decreased expression of DNAJB6 mRNA (PMID 36041667)
- [bisphenol A co-treated with the compound co-treated with bisphenol S] results in decreased expression of DNAJC17 mRNA (PMID 36041667)
- [bisphenol A co-treated with the compound co-treated with bisphenol S] results in increased expression of DNAJC19 mRNA (PMID 36041667)
- [bisphenol A co-treated with the compound co-treated with bisphenol S] results in decreased expression of DNAJC6 mRNA (PMID 36041667)
- [bisphenol A co-treated with the compound co-treated with bisphenol S] results in decreased expression of DNAJC7 mRNA (PMID 36041667)
- [bisphenol A co-treated with the compound co-treated with bisphenol S] results in decreased expression of DNM1 mRNA (PMID 36041667)
- [bisphenol A co-treated with the compound co-treated with bisphenol S] results in decreased expression of DNMT1 mRNA (PMID 36041667)
- [bisphenol A co-treated with the compound co-treated with bisphenol S] results in decreased expression of DNMT3A mRNA (PMID 36041667)
- [bisphenol A co-treated with the compound co-treated with bisphenol S] results in increased expression of DNPEP mRNA (PMID 36041667)
- [bisphenol A co-treated with the compound co-treated with bisphenol S] results in decreased expression of DOCK8 mRNA (PMID 36041667)
- [bisphenol A co-treated with the compound co-treated with bisphenol S] results in decreased expression of DOHH mRNA (PMID 36041667)
- [bisphenol A co-treated with the compound co-treated with bisphenol S] results in decreased expression of DPY19L3 mRNA (PMID 36041667)
- [bisphenol A co-treated with the compound co-treated with bisphenol S] results in decreased expression of DRP2 mRNA (PMID 36041667)
- [bisphenol A co-treated with the compound co-treated with bisphenol S] results in decreased expression of DSCAML1 mRNA (PMID 36041667)
- [bisphenol A co-treated with the compound co-treated with bisphenol S] results in decreased expression of DSG3 mRNA (PMID 36041667)
- [bisphenol A co-treated with the compound co-treated with bisphenol S] results in increased expression of DTX3 mRNA (PMID 36041667)
- [bisphenol A co-treated with the compound co-treated with bisphenol S] results in increased expression of DUS2 mRNA (PMID 36041667)
- [bisphenol A co-treated with the compound co-treated with bisphenol S] results in decreased expression of DUSP7 mRNA (PMID 36041667)
- [bisphenol A co-treated with the compound co-treated with bisphenol S] results in increased expression of DYNC1H1 mRNA (PMID 36041667)
- [bisphenol A co-treated with the compound co-treated with bisphenol S] results in decreased expression of DYNC2I2 mRNA (PMID 36041667)
- [bisphenol A co-treated with the compound co-treated with bisphenol S] results in increased expression of DYNLL1 mRNA (PMID 36041667)
- [bisphenol A co-treated with the compound co-treated with bisphenol S] results in increased expression of DYNLRB1 mRNA (PMID 36041667)
- [bisphenol A co-treated with the compound co-treated with bisphenol S] results in decreased expression of DYRK1B mRNA (PMID 36041667)
- [bisphenol A co-treated with the compound co-treated with bisphenol S] results in decreased expression of E2F6 mRNA (PMID 36041667)
- [bisphenol A co-treated with the compound co-treated with bisphenol S] results in decreased expression of EBP mRNA (PMID 36041667)
- [bisphenol A co-treated with the compound co-treated with bisphenol S] results in decreased expression of ECI3 mRNA (PMID 36041667)
- [bisphenol A co-treated with the compound co-treated with bisphenol S] results in decreased expression of ECSCR mRNA (PMID 36041667)
- [bisphenol A co-treated with the compound co-treated with bisphenol S] results in decreased expression of EDEM2 mRNA (PMID 36041667)
- [bisphenol A co-treated with the compound co-treated with bisphenol S] results in increased expression of EEF1A1 mRNA (PMID 36041667)
- [bisphenol A co-treated with the compound co-treated with bisphenol S] results in decreased expression of EEF1B2 mRNA (PMID 36041667)
- [bisphenol A co-treated with the compound co-treated with bisphenol S] results in increased expression of EEF2 mRNA (PMID 36041667)

Compound: bisphenol F (MeSH C000611646)
